Organism: Homo sapiens
Source: CollecTRI
Content: signed transcription factor to target gene interactions collected from curated and text-mined resources

Targets with no sign in the literature, counted as activated by default (3):
- IL2 (interleukin 2): ExTRI; PMID 15833813
- GDNF (glial cell derived neurotrophic factor): ExTRI; PMID 21816850
- IL4 (interleukin 4): CytReg; PMID 11374866

Transcription factor: BCL6B (BCL6B transcription repressor)
